Organism: Homo sapiens
Source: DisGeNet, disease

Members (6):
- AOC3, IL19, LCN2, MT2A, NGF, RETN

Category: Chronic Kidney Diseases